Category: Romano-Ward Syndrome
Organism: Homo sapiens
Source: DisGeNet, disease

Members (15):
1. AKAP9, ANK2, CALM1, CALM2, CAV3, KCNE1, KCNE2, KCNH2, KCNJ5, KCNQ1, NOS1AP, SCN4B, SCN5A, SNTA1, TRDN